4-hydroxycoumarin and dicoumarol biosynthesis

Organisms with evidence: Sorbus aucuparia
Source: MetaCyc

Identifier: PWY-6418
Pathway class: Phytoalexin Biosynthesis; Polyketide Biosynthesis
Expected taxonomic range: Viridiplantae
Expected taxonomic range: Amygdaloideae

Reactions in order:
1. salicyl-CoA + malonyl-CoA + H+ => 4-hydroxycoumarin + 2 coenzyme A + CO2 (EC 2.3.1.208; RXN-11171)
   enzyme: 4-hydroxycoumarin synthase, gene not recorded
   enzyme: 4-hydroxycoumarin synthase [Sorbus aucuparia], encoded by BIS2, BIS3
2. 2 4-hydroxycoumarin + formaldehyde => dicoumarol + H2O (RXN-13647; spontaneous)

Genes (2): BIS2, BIS3
